Pathway figure: Extracellular Metabolism Sets the Table for Microbial Cross-Feeding
Paper: Extracellular Metabolism Sets the Table for Microbial Cross-Feeding. Ryan K. Fritts, et al. Microbiol Mol Biol Rev. 2021 Mar;85(1):e00135-20. PMC7849352, F3

Caption: Cross-feeding of carbon waste metabolites creates a global carbon cycle. The indicated trophic categories only refer to possible effects on carbon transformation. For example, chemoheterotrophs are primarily responsible for the conversion of macromolecules from both microbes and multicellular organisms into diverse organic compounds that can serve as nutrients for other lifestyles but might also participate in the cycling of other elements. Acetogenesis arrows involve the excretion of acetate from the conversion of two CO2 to acetyl-CoA via energy-conserving Wood-Ljungdahl pathway activity, rather than referring to every lifestyle possible for a bacterium classified as an acetogen (). Syntrophy arrows are for fermentative carbon transformations that require consumption by a partner to be thermodynamically feasible (, , ). The diazotrophy arrow represents one of the carbon transformations known to be carried out by nitrogenase in sufficient quantity to support the growth of a partner (). In some cases, only certain organisms within a category might generate a given molecule. The figure does not necessarily capture every possible activity within a given lifestyle. The figure also does not include every carbon transformation known to be carried out by microbes.
